QacR regulon
Corynebacterium amycolatum SK46, RegPrecise 3

Biological process: Drug resistance
Regulator family: TetR
Regulator locus tag: CORAM0001_0552
Regulog: QacR - Corynebacteriaceae
Regulator type: Transcription factor
Regulation mode: repressor
Size: 2 genes in 1 operons
Method: comparative genomics reconstruction; positions are relative to the first gene's start codon

Regulated operons:
Operon qacA-qacR
  Site: GTAACTAAACCGAACGTTCGTTACAGTTAC at -34 (score 8)
  qacA (CORAM0001_0553): Antiseptic resistance protein
  qacR (CORAM0001_0552): Drugs resistance transcriptional regulator protein QacR, TetR family
